CYP7A1 (Homo sapiens): relations recorded in Recon X
The pairs below are inferred automatically from reactions and complexes. Any citations are for those, not for the pair itself.

CYP7A1 catalyses a step that follows the step catalysed by DHCR24 [PMID 1175606, 2384150, 6833883, 7925343, 11013305, 11519011 and 11 more]; DHCR7 [PMID 1175606, 2384150, 7925343, 9465114, 9634533, 9653161 and 11 more]; STS [PMID 1606923, 10049998].
CYP7A1 catalyses a step that precedes the step catalysed by HSD3B1 [PMID 1401999, 10599696, 11067870, 11454857]; HSD3B2 [PMID 1401999, 10599696, 11067870, 11454857]; HSD3B7 [PMID 2384150, 9802883, 10588945, 11067870, 12093894, 12543708 and 2 more]; SLC27A5 [PMID 6639941, 11344576, 12393855].
CYP7A1 controls consumption of cholate [PMID 11344576, 12393855]; cholesterol [PMID 1175606, 2384150, 7925343, 11013305, 12093894, 12543708 and 3 more].
CYP7A1 controls production of 20-hydroxycholesterol; deoxycholate [PMID 11344576, 12393855].